Organism: Homo sapiens
Source: DisGeNet, disease

Members (25):
- ACVR1, AR, BRAF, DLL3, ESR1, ESR2, FGFR1, HEY1, HEY2, HGF, HIF1A, KIAA1549, KRAS, LATS1, LATS2, MET, MMP3, MMP9, NCOA3, NDRG1, NF1, NOTCH1, NOTCH2, NTRK2, PTPN11

Category: Cerebral Astrocytoma